CER1 (cerberus 1, cysteine knot superfamily, homolog (Xenopus laevis))
Signalling relations curated in SPIKE. Organism: Homo sapiens.

Upstream: LEF/TCFs activates (+) CER1 by transcription regulation [Katoh 2006, PMID 16596263]
Downstream: CER1 inhibits (-) WNT. Extracted automatically from Kegg XML filespath:hsa04310 [Kawano 2003, PMID 12775774]